Regulator: ZEB1 (zinc finger E-box binding homeobox 1)
Species: Homo sapiens
Database: CollecTRI2
Regulator class: DNA-binding transcription factor
Content: signed links from curated resources and from text mining of abstracts (ExTRI2); counts in brackets are statements of an increase or a decrease

Activated targets (168):
- ABCA3 (ATP binding cassette subfamily A member 3): ExTRI2; PMID 26203191
- ACTA1: ExTRI2 (6 up, 0 down); PMID 31712061, 24400868, 31675172, 37318032
- ACTA2: ExTRI2; PMID 36603607
- ACTG2: NTNU Curated; PMID 25082886
- ADCY9: ExTRI2; PMID 29324442
- ATG7: ExTRI2; PMID 33052232
- ATM: ExTRI2; PMID 35145081
- ATP1A1: ExTRI2, GEREDB (2 up, 0 down); PMID 7588776, 8138542
- AXIN2: ExTRI2; PMID 35021086
- BCAT2 (branched chain amino acid transaminase 2): ExTRI2; PMID 37801083
- BCL2: ExTRI2 (3 up, 0 down); PMID 31322233, 24013721, 30580326
- BIRC5: ExTRI2 (2 up, 0 down); PMID 24013721, 24643400
- BMI1: ExTRI2, NTNU Curated (4 up, 1 down); PMID 24371144, 33764690, 28543447
- BMPR2: ExTRI2; PMID 31780722
- CA9: ExTRI2; PMID 25890268
- CCL8: ExTRI2; PMID 31263103
- CCN2: ExTRI2; PMID 34297412
- CCND1 (cyclin D1): ExTRI2 (5 up, 0 down); PMID 24013721, 33514855, 31322233, 30580326, 37983882
- CCNG2: ExTRI2, NTNU Curated (2 up, 0 down); PMID 16493026
- CCR2: ExTRI2; PMID 29038174
- CD274: ExTRI2 (14 up, 3 down); PMID 35242187, 31741753, 25348003, 34706799, 30283733, 33771881, 28294486, 28197390 and 5 more
- CD44: ExTRI2 (3 up, 1 down); PMID 24659820, 36346211, 33760173, 27500490, 29396440, 24012496
- CD47: ExTRI2 (6 up, 0 down); PMID 38183060, 29632713, 34020945
- CD70: ExTRI2; PMID 35550950
- CD74 (CD74 molecule): ExTRI2; PMID 29038174
- CDH2: ExTRI2, GEREDB, NTNU Curated (16 up, 3 down); PMID 18381457, 17615296, 23160379, 35911664, 25424898, 31322233, 25868853, 33913391 and 14 more
- CDK2: ExTRI2, GEREDB (3 up, 0 down); PMID 20006705, 24348783
- CDK4: ExTRI2, GEREDB (9 up, 0 down); PMID 20006705, 24348783
- CDK6: ExTRI2; PMID 36516781
- CDX2: ExTRI2 (2 up, 0 down); PMID 36214926
- CENPF: ExTRI2; PMID 24013721
- CHD1L: ExTRI2; PMID 28791382
- CHEK1: ExTRI2 (3 up, 0 down); PMID 30112378, 28274892, 29157079, 32266287, 25086746
- CHRDL1: ExTRI2; PMID 25973542
- COL4A1: ExTRI2; PMID 23599324
- COL4A2: ExTRI2; PMID 23599324
- COL4A4: ExTRI2; PMID 23599324
- COL8A2: ExTRI2; PMID 23599324
- CSF1: ExTRI2; PMID 34969774
- CXCL8: ExTRI2; PMID 28618162
- DDX56: ExTRI2; PMID 36168636
- DKK1: ExTRI2 (2 up, 0 down); PMID 27965283
- DLL4: ExTRI2; PMID 31974363
- DSPP: ExTRI2 (2 up, 0 down); PMID 33419386
- DUX4: ExTRI2; PMID 28791382
- EDNRA: ExTRI2 (2 up, 0 down); PMID 33188287
- ELK3 (ETS transcription factor ELK3): ExTRI2 (3 up, 0 down); PMID 31511359, 34409034
- EPB41L5: ExTRI2 (5 up, 0 down); PMID 27871329, 27617643
- ETS1: ExTRI2; PMID 25880398
- ETV5: ExTRI2; PMID 34433050
- F3: ExTRI2 (3 up, 0 down); PMID 35026295, 27221703
- FADS2: ExTRI2; PMID 35844792
- FGFR1: ExTRI2 (2 up, 0 down); PMID 30909436, 31097086
- FN1: ExTRI2, GEREDB, NTNU Curated (8 up, 1 down); PMID 18381457, 21791114, 17615296, 29363574, 30212709, 25080992, 27270426, 6551642
- GPER1: ExTRI2 (2 up, 0 down); PMID 36717511
- GUCY1A1: ExTRI2 (2 up, 0 down); PMID 28487391
- HAS2 (hyaluronan synthase 2): ExTRI2; PMID 28086235
- HIF1A (hypoxia inducible factor 1 subunit alpha): ExTRI2; PMID 32996684, 36982993
- HK2: ExTRI2; PMID 35246504
- HMGB1: ExTRI2 (2 up, 0 down); PMID 37253097
- HMGB2: ExTRI2; PMID 24013721
- HOTAIR: ExTRI2 (2 up, 0 down); PMID 28871949, 31207321
- ICAM1: ExTRI2 (2 up, 0 down); PMID 29540796
- IGFBP2: ExTRI2; PMID 31818638
- IGHG1: ExTRI2 (2 up, 0 down); PMID 36736099
- IL6: ExTRI2 (5 up, 2 down); PMID 25080992, 32721464, 28618162, 30058089, 30306207, 31324807, 34297412, 31712061
- ITGA3: ExTRI2 (4 up, 0 down); PMID 31711924, 33421513, 23786209
- ITGB1: ExTRI2 (3 up, 0 down); PMID 31711924, 34874914
- JAG1: ExTRI2; PMID 33046710
- KCNQ1OT1: ExTRI2 (2 up, 0 down); PMID 30794031
- KDR: ExTRI2 (3 up, 1 down); PMID 22212097, 28222586, 29512767, 36055752
- LAMA4: ExTRI2 (3 up, 0 down); PMID 30015861
- LAMC2: ExTRI2, HTRI, TRRUST, DoRothEA_A (4 up, 1 down); PMID 20729552, 26387539, 22080605
- LIFR (LIF receptor subunit alpha): ExTRI2; PMID 28411194
- LIN28A: ExTRI2 (2 up, 1 down); PMID 35611144, 28703793
- LINC01123: ExTRI2; PMID 33191397
- LINC01559: ExTRI2 (2 up, 0 down); PMID 33824282
- LOX: ExTRI2; PMID 27694892
- LOXL1: ExTRI2; PMID 36910659
- LOXL2: ExTRI2 (4 up, 0 down); PMID 33532019, 27694892, 32686768
- LOXL4: ExTRI2; PMID 36910659
- LPCAT1: ExTRI2; PMID 26203191
- MAGEA11 (MAGE family member A11): ExTRI2; PMID 29423052
- MALAT1: ExTRI2; PMID 30771618, 31042084
- MCL1: ExTRI2; PMID 24013721
- MEF2D: ExTRI2 (2 up, 0 down); PMID 31918265
- MIR125A: ExTRI2 (3 up, 0 down); PMID 28408353, 30840268
- MIR200A: ExTRI2; PMID 32345067
- MIR215: ExTRI2; PMID 36522730
- MIR99B: ExTRI2; PMID 28408353, 30840268
- MIRLET7E: ExTRI2 (3 up, 0 down); PMID 28408353, 30840268
- MKI67: ExTRI2; PMID 24013721
- MMP14: ExTRI2 (4 up, 0 down); PMID 32210086, 32728068, 22080605
- MMP2: ExTRI2 (5 up, 0 down); PMID 24318272, 36055752, 30580326, 25174397, 29970904, 31007650
- MYC: ExTRI2 (2 up, 0 down); PMID 24013721, 33514855
- MYH11: ExTRI2; PMID 16824956
- MYL9 (myosin light chain 9): ExTRI2; PMID 37926835
- NBN (nibrin): ExTRI2 (2 up, 0 down); PMID 37818077
- NGFR: ExTRI2; PMID 33627781
- NIPBL: ExTRI2; PMID 37528489
- NNMT: ExTRI2 (2 up, 0 down); PMID 28412735
- NOG: ExTRI2; PMID 25973542
- NOTCH1: ExTRI2 (4 up, 0 down); PMID 33191397, 36418641, 31974363, 27456471
- NR2F1: ExTRI2 (2 up, 0 down); PMID 35176421
- NRP2: ExTRI2; PMID 24121493
- PAX7 (paired box 7): ExTRI2; PMID 37819755
- PBX3: ExTRI2; PMID 29391352
- PDGFRB: ExTRI2; PMID 27402080
- PFKM: ExTRI2 (5 up, 0 down); PMID 33897890
- PFKP: ExTRI2; PMID 35246504
- PHGDH: ExTRI2 (3 up, 0 down); PMID 37331567
- PIK3CA: ExTRI2 (4 up, 0 down); PMID 35277182, 24762440
- PKM: ExTRI2; PMID 35246504
- PLAU: ExTRI2, NTNU Curated (6 up, 0 down); PMID 23340304
- PLK1: ExTRI2; PMID 36728910
- POLDIP2: ExTRI2 (3 up, 0 down); PMID 36123704
- POU5F1: ExTRI2, TRRUST (3 up, 2 down); PMID 23049906, 31982829, 23554223, 28703793
- PRAP1: ExTRI2 (2 up, 0 down); PMID 26387539
- PREX1: ExTRI2; PMID 29903919
- PRKCA: ExTRI2; PMID 31543517
- PROM1: ExTRI2 (3 up, 0 down); PMID 32210086, 23818228, 33760173, 28383782, 33764690
- PRTG: ExTRI2 (3 up, 0 down); PMID 33542225
- PSMD4: ExTRI2; PMID 29899863
- PTGDR: ExTRI2; PMID 28857253
- PTHLH (parathyroid hormone like hormone): ExTRI2, NTNU Curated (5 up, 0 down); PMID 22632166, 25080992
- PTK7: ExTRI2; PMID 36202326
- RAD51AP1: ExTRI2 (3 up, 0 down); PMID 34097859
- RBL2: ExTRI2, NTNU Curated (2 up, 0 down); PMID 16493026
- RET: ExTRI2; PMID 34732702
- RNF168: ExTRI2 (2 up, 0 down); PMID 37818077
- RNF8: ExTRI2 (2 up, 0 down); PMID 37818077
- RRAS: ExTRI2 (2 up, 0 down); PMID 19116136
- RUNX2: ExTRI2; PMID 33419386
- SERPINB5: NTNU Curated; PMID 12088870
- SIRPA (signal regulatory protein alpha): ExTRI2; PMID 38183060
- SIX2: ExTRI2 (2 up, 0 down); PMID 27509493
- SKA3: ExTRI2; PMID 36728910
- SLC16A3: ExTRI2 (3 up, 0 down); PMID 35093305
- SLC2A3: ExTRI2, NTNU Curated (3 up, 0 down); PMID 25097756, 32012400
- SLC9A1 (solute carrier family 9 member A1): ExTRI2; PMID 27434882
- SLTM: ExTRI2 (2 up, 0 down); PMID 34732702, 28371195
- SMAD7: ExTRI2; PMID 20514018
- SNHG14: ExTRI2; PMID 31570691
- SNHG15: ExTRI2; PMID 32655137
- SOX2: ExTRI2 (7 up, 2 down); PMID 32210086, 26264186, 33822772, 33760173, 31982829, 28284480, 33124703, 19935649 and 1 more
- SOX6: ExTRI2; PMID 26264186
- SOX8 (SRY-box transcription factor 8): ExTRI2; PMID 30810729
- SPRR1B: ExTRI2, HTRI, TRRUST, DoRothEA_A (3 up, 0 down); PMID 20042643
- SREBF1: ExTRI2; PMID 32721464
- TCF4: ExTRI2; PMID 31815037
- TERT: ExTRI2 (2 up, 0 down); PMID 30705664, 30658864, 35404029
- TGFB1: ExTRI2, CytReg (3 up, 2 down); PMID 21389977, 37685721, 36510899, 25173228
- TGFBR2: ExTRI2; PMID 36166408
- TNF: ExTRI2 (3 up, 0 down); PMID 32721464, 31712061
- TNFRSF10C: ExTRI2; PMID 31322233
- TPT1 (tumor protein, translationally-controlled 1): ExTRI2; PMID 36735630
- TYMS: ExTRI2; PMID 28337746
- UHRF1: ExTRI2; PMID 24013721
- USP17L9P: ExTRI2; PMID 28791382
- USP33 (ubiquitin specific peptidase 33): ExTRI2; PMID 37322017
- VDR: ExTRI2, GEREDB, NTNU Curated (5 up, 0 down); PMID 16804902, 11432806, 19502595, 16203744
- VEGFA: ExTRI2 (13 up, 1 down); PMID 26882471, 35570385, 34520751, 31322233, 36906615, 31324807, 36322624, 33046710
- VIM (vimentin): ExTRI2, NTNU Curated (19 up, 4 down); PMID 17615296, 23160379, 30664206, 26045995, 29271397, 26789630, 24339410, 29512767 and 24 more
- VPS9D1: ExTRI2; PMID 31918265
- YTHDF3: ExTRI2; PMID 35282088
- ZEB2: ExTRI2; PMID 17615296
- ZFPM2: ExTRI2; PMID 24762440
- ZNF384: ExTRI2; PMID 36100877

Repressed targets (188):
- MMP3: ExTRI2; PMID 25119590
- GPX8: ExTRI2 (1 up, 1 down); PMID 38172210
- MTOR: ExTRI2 (1 up, 1 down); PMID 31467112, 32721464
- MIR183 (microRNA 183): ExTRI2 (0 up, 4 down); PMID 36988055, 28783105
- FBXO32: ExTRI2 (0 up, 2 down); PMID 30304480
- CLDN14: ExTRI2; PMID 35121889
- IL2: ExTRI2, CytReg, NTNU Curated (5 up, 20 down); PMID 11893416, 19181930, 9574548, 7588776, 1427828, 28438897, 9203408, 10567522 and 2 more
- CRKL: ExTRI2; PMID 26728244
- TP63: ExTRI2, NTNU Curated (1 up, 2 down); PMID 23449450, 16862183, 19194497
- IL15 (interleukin 15): ExTRI2; PMID 27422033
- TACSTD2: ExTRI2; PMID 37567892
- KIF5A: ExTRI2; PMID 38028604
- DDIT3: ExTRI2; PMID 28743963
- TLR9: ExTRI2; PMID 28288138
- AOC4P: ExTRI2; PMID 32808348
- SNHG8: ExTRI2 (0 up, 2 down); PMID 33754289
- DOCK5: ExTRI2 (0 up, 2 down); PMID 34216686
- TOPBP1: ExTRI2; PMID 29157079
- IGKV2D-24: ExTRI2 (1 up, 2 down); PMID 16129691
- HEPHL1: ExTRI2 (0 up, 6 down); PMID 17626078, 22623769, 21593157, 18085824
- MIR206: ExTRI2 (1 up, 2 down); PMID 35570385
- PSMA1: ExTRI2; PMID 30304480
- CDKN2B: NTNU Curated; PMID 20424117
- AREG: ExTRI2 (2 up, 1 down); PMID 24762440, 36209972
- ITGB4: ExTRI2, HTRI, TRRUST, DoRothEA_A (0 up, 2 down); PMID 20729552, 28270621
- STAT1: ExTRI2; PMID 37427856
- CD4: ExTRI2, NTNU Curated (0 up, 7 down); PMID 10508188, 10567522
- MIR199A1: ExTRI2 (0 up, 2 down); PMID 35277182
- SGO1: ExTRI2; PMID 34706749
- PKP3: ExTRI2, TRRUST, TFactS, NTNU Curated, DoRothEA_A (0 up, 9 down); PMID 17391671
- CXCR4: ExTRI2 (1 up, 1 down); PMID 28837147
- SIRT3: ExTRI2 (0 up, 3 down); PMID 30487699
- PMAIP1: ExTRI2; PMID 24013721
- MIR497HG: ExTRI2; PMID 36815359
- MIR499A: ExTRI2; PMID 31138318
- MAPK1: ExTRI2; PMID 34989071
- ABCA8: ExTRI2; PMID 32430024
- MAL2: ExTRI2; PMID 19584296
- SP7: ExTRI2; PMID 17479358
- OXTR: ExTRI2, GEREDB, NTNU Curated (0 up, 3 down); PMID 21079000
- SLC3A2: ExTRI2 (0 up, 2 down); PMID 30481785
- TP73: ExTRI2, NTNU Curated (1 up, 9 down); PMID 20807817, 11713281, 16007124, 17029218, 28857253, 19194497, 17044134, 32773110
- MMD: ExTRI2; PMID 27869652
- INS: ExTRI2; PMID 26264186
- MIR141: ExTRI2 (0 up, 2 down); PMID 18483486, 27717206, 26609108
- MYB: ExTRI2 (0 up, 5 down); PMID 24283570, 23818228
- BCL2L11: ExTRI2 (0 up, 4 down); PMID 32247610, 29051323
- AR: ExTRI2, HTRI, TRRUST, NTNU Curated, DoRothEA_A (1 up, 1 down); PMID 19921427, 22391641, 30483800
- CXADR: ExTRI2, TRRUST (0 up, 8 down); PMID 10487759, 21791114
- NFE2L2 (NFE2 like bZIP transcription factor 2): ExTRI2; PMID 30304480
- MYH3: ExTRI2; PMID 37392376
- OCLN: ExTRI2; PMID 31185503
- TP53: ExTRI2 (0 up, 3 down); PMID 24013721, 16007124, 27965283
- SERPINE1: ExTRI2, NTNU Curated (0 up, 3 down); PMID 23340304
- CRTAM: ExTRI2 (0 up, 4 down); PMID 25910959
- SLC29A1: ExTRI2; PMID 31711924
- LIF: ExTRI2 (0 up, 4 down); PMID 32996684, 28246407
- SDC1: ExTRI2 (0 up, 5 down); PMID 30065348
- MUC1: ExTRI2, TRRUST, GEREDB, NTNU Curated (0 up, 4 down); PMID 12161443
- GABARAPL1: ExTRI2; PMID 30304480
- ST14 (ST14 transmembrane serine protease matriptase): ExTRI2, NTNU Curated (0 up, 2 down); PMID 24216980, 26789630
- WIF1: ExTRI2; PMID 36417861
- FOXM1: ExTRI2; PMID 30909436, 33087324
- TENM2: ExTRI2; PMID 29744893
- AKT1 (AKT serine/threonine kinase 1): ExTRI2; PMID 32721464
- MIR142: ExTRI2; PMID 34163033
- MFN2: ExTRI2; PMID 36008379
- HINT2: ExTRI2; PMID 28088787
- AGR2: ExTRI2 (0 up, 2 down); PMID 32570918
- UBQLN1: ExTRI2; PMID 24747970
- GRHL2: ExTRI2, TRRUST, SIGNOR, NTNU Curated, DoRothEA_A (0 up, 11 down); PMID 23814079, 23943797, 24756066, 31063022, 37257449, 34111109
- TNFRSF10B (TNF receptor superfamily member 10b): ExTRI2; PMID 31322233
- IL1B: ExTRI2; PMID 30058089, 20042643
- SOD2: ExTRI2 (1 up, 1 down); PMID 38172210, 25659582
- NFKB1: ExTRI2; PMID 29507184
- BAX: ExTRI2; PMID 24013721, 33913391
- NFKBIL1: ExTRI2; PMID 12509789
- LINC01189: ExTRI2; PMID 34513288
- MIR543: ExTRI2; PMID 32512343
- MITF: ExTRI2; PMID 19515996, 32796736
- CDH1: ExTRI2, TRRUST, SIGNOR, GEREDB, NTNU Curated, DoRothEA_A (21 up, 273 down); PMID 19839049, 12161443, 15311212, 23743934, 22147512, 19706487, 19921427, 17997862 and 219 more
- CLDN1: ExTRI2 (0 up, 2 down); PMID 29615456
- CAPNS1: ExTRI2; PMID 30444080
- NEUROD1: ExTRI2; PMID 31116980
- COL4A3: ExTRI2, TRRUST (1 up, 4 down); PMID 22199242, 27537263, 16252232, 18436818, 23599324
- ACE2: ExTRI2 (0 up, 3 down); PMID 7506457, 32577652, 34274504
- IGLL1 (immunoglobulin lambda like polypeptide 1): ExTRI2; PMID 26887353, 22384255
- GATA3: ExTRI2, NTNU Curated (0 up, 2 down); PMID 15486968, 10567522
- GJA1: ExTRI2, GEREDB, NTNU Curated (0 up, 3 down); PMID 21079000
- BGLAP (bone gamma-carboxyglutamate protein): ExTRI2, GEREDB, NTNU Curated (0 up, 6 down); PMID 12193549, 17479358
- PAK3 (p21 (RAC1) activated kinase 3): ExTRI2; PMID 30858607
- F2: ExTRI2; PMID 24216980
- MIR34B: ExTRI2; PMID 22134354
- LINC00511: ExTRI2; PMID 31856394
- MIR200C: ExTRI2 (2 up, 9 down); PMID 33764690, 26822089, 28543447, 26887353, 27315529, 22384255, 18483486, 28811385 and 7 more
- CDH13: ExTRI2, NTNU Curated (0 up, 7 down); PMID 19116147
- PTEN: ExTRI2 (1 up, 3 down); PMID 33042620, 25434817, 32922621
- BTC: ExTRI2; PMID 24762440
- CXCL3: ExTRI2; PMID 29590624
- LLGL2: ExTRI2, NTNU Curated (0 up, 3 down); PMID 18199550, 17486063
- EIF4EBP1: ExTRI2; PMID 30304480
- MIR203A: ExTRI2, GEREDB, NTNU Curated (1 up, 4 down); PMID 19935649, 23449450, 23175673, 27429844, 25872941
- DDR1: ExTRI2 (0 up, 5 down); PMID 25155634, 34032956
- LINC00472: ExTRI2 (0 up, 2 down); PMID 34363438
- DNMT1: ExTRI2 (3 up, 2 down); PMID 36273188, 29466247, 23554223
- RASSF1: ExTRI2 (0 up, 2 down); PMID 31435022
- GATA6: ExTRI2; PMID 24762440
- PALS1: ExTRI2; PMID 17486063
- CDKN1B: ExTRI2; PMID 32057919
- JAK2: ExTRI2; PMID 34433042
- CDKN1A (cyclin dependent kinase inhibitor 1A): ExTRI2, NTNU Curated (1 up, 10 down); PMID 20006705, 24371144, 32057919, 24348783, 20514018, 28837147, 26748910
- CDKN2A: ExTRI2, NTNU Curated (0 up, 2 down); PMID 20424117, 26748910
- CTSL: ExTRI2; PMID 30304480
- TJP1: ExTRI2 (0 up, 3 down); PMID 29615456, 29843425
- FASN: ExTRI2 (1 up, 1 down); PMID 34462429, 35844792
- SFN: ExTRI2; PMID 26036631
- NEUROG3: ExTRI2 (0 up, 3 down); PMID 28903350
- RGS16: ExTRI2; PMID 26823172
- MIR375 (microRNA 375): ExTRI2 (0 up, 2 down); PMID 27270433, 28337746
- IL17RD: ExTRI2 (0 up, 2 down); PMID 30867319
- ESRP2: ExTRI2, NTNU Curated (0 up, 3 down); PMID 22037216
- BCL6: ExTRI2, TRRUST, NTNU Curated (0 up, 5 down); PMID 20175752, 37427856, 24390222
- GPX4: ExTRI2 (0 up, 3 down); PMID 34169392
- IRF9 (interferon regulatory factor 9): ExTRI2; PMID 37121967
- UCP1: ExTRI2; PMID 34698882
- EPCAM: ExTRI2, TRRUST, SIGNOR, NTNU Curated (1 up, 18 down); PMID 23667256, 24216980, 26887353, 22086445, 33108352, 28383782, 28192403, 33068045
- CDH5: ExTRI2, GOA (1 up, 3 down); PMID 22212097, 35404029, 21629247, 36055752
- MIR200B: ExTRI2 (1 up, 2 down); PMID 33188287, 31754475, 27000495
- IHH: ExTRI2, GEREDB (0 up, 5 down); PMID 19948490
- MMP13: ExTRI2; PMID 33913391, 19208835
- SREBF2: ExTRI2; PMID 30442980
- COL2A1: GEREDB, NTNU Curated (0 up, 2 down); PMID 10652357
- IRF6: ExTRI2 (0 up, 2 down); PMID 31019894
- PPARA: ExTRI2; PMID 32721464
- MIR455: ExTRI2 (1 up, 1 down); PMID 31492753
- FBP1: ExTRI2, SIGNOR (0 up, 4 down); PMID 30616754, 26546081
- CXCL10: ExTRI2; PMID 35288462
- CYBB (cytochrome b-245 beta chain): ExTRI2; PMID 37863917
- CCL2: ExTRI2 (1 up, 3 down); PMID 30827272, 28288138, 29038174
- OAS1 (2'-5'-oligoadenylate synthetase 1): ExTRI2; PMID 24140069
- CLCA2: ExTRI2; PMID 29536528
- ESR1: ExTRI2, NTNU Curated (0 up, 9 down); PMID 23285017, 28383555
- AICDA: ExTRI2 (0 up, 2 down); PMID 23554223
- CRB3: ExTRI2 (1 up, 2 down); PMID 27658423, 27133071, 21874049
- BBC3: ExTRI2; PMID 24013721
- TRIM63 (tripartite motif containing 63): ExTRI2 (0 up, 2 down); PMID 30304480
- MIR203B: ExTRI2 (1 up, 2 down); PMID 23449450, 19935649, 23175673
- MPZL2: ExTRI2; PMID 19584296
- CASP3: ExTRI2; PMID 21717425
- IL17A: ExTRI2; PMID 34433042
- ARID3A (AT-rich interaction domain 3A): ExTRI2; PMID 28408353
- MDM2: ExTRI2; PMID 27965283
- ITGA1 (integrin subunit alpha 1): ExTRI2 (2 up, 1 down); PMID 34874914, 29324442
- TIMP3: ExTRI2; PMID 29744893
- NPR1: ExTRI2 (0 up, 2 down); PMID 26934489
- ANPEP: ExTRI2 (1 up, 1 down); PMID 28383782
- MIR101-1: ExTRI2; PMID 28109909
- ESRP1: ExTRI2, NTNU Curated (0 up, 9 down); PMID 24216980, 26646320, 26887353, 27500490, 26077342, 29803834, 20980099
- CD24: ExTRI2 (1 up, 1 down); PMID 27835603, 28383782
- CTNNB1: ExTRI2, NTNU Curated (3 up, 5 down); PMID 23160379, 33514855, 37685721, 37983882, 31815037, 27150059, 25287362, 32922621
- COL1A2: ExTRI2, NTNU Curated (0 up, 3 down); PMID 17360662, 23020145
- PTGS2: ExTRI2 (0 up, 4 down); PMID 22247255, 30058089, 26822089, 29507184
- IFNG: ExTRI2 (0 up, 2 down); PMID 28288138, 34433042, 20042643
- GNRH1: ExTRI2; PMID 27135215
- BMP1: ExTRI2 (1 up, 1 down); PMID 25973542
- GGH: ExTRI2; PMID 17392792
- FXYD3: ExTRI2, NTNU Curated (2 up, 3 down); PMID 21372379, 26090296
- IRF1: ExTRI2 (0 up, 5 down); PMID 28581456, 28215221
- KLF4: ExTRI2 (1 up, 1 down); PMID 31982829, 19935649
- POLQ: ExTRI2 (0 up, 4 down); PMID 33239429, 33723002, 34458275
- FOXO3: ExTRI2; PMID 30304480
- MIR302A (microRNA 302a): ExTRI2; PMID 31209937
- ERBB3: ExTRI2 (1 up, 1 down); PMID 36115050, 35042943
- MIR340: ExTRI2; PMID 27036021
- EIF4A3: ExTRI2; PMID 34216686
- SEMA3F: ExTRI2, GEREDB, NTNU Curated (0 up, 8 down); PMID 19177200, 10390859, 37255406, 37171981, 24121493
- PPP3CC (protein phosphatase 3 catalytic subunit gamma): ExTRI2 (0 up, 3 down); PMID 29294030
- MIR34A: ExTRI2 (0 up, 3 down); PMID 22850877, 22134354
- MMP1: ExTRI2, GEREDB, NTNU Curated (3 up, 3 down); PMID 19116136, 21241837
- COL1A1: ExTRI2, GEREDB (1 up, 1 down); PMID 11473112, 31675172
- CSF2: ExTRI2; PMID 28288138
- HPGD: NTNU Curated; PMID 17575121
- NOTCH3: ExTRI2; PMID 29170450
- CLDN7: ExTRI2; PMID 31804558
- VCAM1: ExTRI2; PMID 35121889
- RAB25: ExTRI2, NTNU Curated (0 up, 3 down); PMID 24216980, 26646320
- IFNL1: ExTRI2, NTNU Curated (1 up, 5 down); PMID 22058416, 24140069
- MPG: ExTRI2 (0 up, 4 down); PMID 31366457

Targets with no sign in the literature, given a positive sign by the database's default rules (53):
- ABCB1 (ATP binding cassette subfamily B member 1): ExTRI2; PMID 35404029
- ABCC1 (ATP binding cassette subfamily C member 1 (ABCC1 blood group)): ExTRI2; PMID 37356459
- ABCC4 (ATP binding cassette subfamily C member 4 (PEL blood group)): ExTRI2; PMID 30880686
- ADAMDEC1 (ADAM like decysin 1): ExTRI2; PMID 31434712
- ANKRD17 (ankyrin repeat domain 17): ExTRI2; PMID 35521974
- ARL13B (ARF like GTPase 13B): ExTRI2; PMID 36322624
- CD34 (CD34 molecule): ExTRI2; PMID 35404029
- CRYBB1 (crystallin beta B1): NTNU Curated; PMID 25082886
- CTBP2 (C-terminal binding protein 2): ExTRI2; PMID 34074001
- DLG2 (discs large MAGUK scaffold protein 2): ExTRI2; PMID 29744893
- FAT3 (FAT atypical cadherin 3): ExTRI2; PMID 29744893
- FGF20 (fibroblast growth factor 20): ExTRI2; PMID 15944804
- HGF (hepatocyte growth factor): ExTRI2; PMID 34297412
- HOXC-AS2 (HOXC cluster antisense RNA 2): ExTRI2; PMID 31571911
- MARS2 (methionyl-tRNA synthetase 2, mitochondrial): ExTRI2; PMID 36774778
- MGMT (O-6-methylguanine-DNA methyltransferase): ExTRI2; PMID 23818228
- MIA (MIA SH3 domain containing): ExTRI2; PMID 12133909
- MIR190A (microRNA 190a): ExTRI2; PMID 30658681, 29510731
- MIR217 (microRNA 217): ExTRI2; PMID 30794031
- MIR6796 (microRNA 6796): ExTRI2; PMID 37978168
- MMP19 (matrix metallopeptidase 19): ExTRI2; PMID 33151424
- MMP7 (matrix metallopeptidase 7): ExTRI2; PMID 33913391
- MS4A1 (membrane spanning 4-domains A1): ExTRI2; PMID 27835603
- MYLK (myosin light chain kinase): ExTRI2; PMID 26334100
- NANOG (Nanog homeobox): ExTRI2; PMID 36982993
- NTRK2 (neurotrophic receptor tyrosine kinase 2): ExTRI2; PMID 36982993
- NUMB (NUMB endocytic adaptor protein): ExTRI2; PMID 30262992, 36346211
- OLIG2 (oligodendrocyte transcription factor 2): ExTRI2; PMID 23818228
- PARD6B (par-6 family cell polarity regulator beta): ExTRI2; PMID 31116980
- PARP1 (poly(ADP-ribose) polymerase 1): ExTRI2; PMID 33913391
- PAX5 (paired box 5): ExTRI2; PMID 37403081
- PDCD1 (programmed cell death 1): ExTRI2; PMID 31570691, 34520751
- PGP (phosphoglycolate phosphatase): ExTRI2; PMID 29494357
- PLAT (plasminogen activator, tissue type): ExTRI2; PMID 30050057
- PLD3 (phospholipase D family member 3): ExTRI2; PMID 37978168
- PLG (plasminogen): ExTRI2; PMID 23340304
- PRKAA1 (protein kinase AMP-activated catalytic subunit alpha 1): ExTRI2; PMID 37427856
- REST (RE1 silencing transcription factor): NTNU Curated; PMID 20346398
- ROBO1 (roundabout guidance receptor 1): ExTRI2; PMID 23818228
- ROCK1 (Rho associated coiled-coil containing protein kinase 1): ExTRI2; PMID 37427856
- SETD1B (SET domain containing 1B, histone lysine methyltransferase): ExTRI2; PMID 32094334
- SHC1 (SHC adaptor protein 1): ExTRI2; PMID 29540796
- SNAI2 (snail family transcriptional repressor 2): ExTRI2; PMID 33913391, 27150059
- ST3GAL5 (ST3 beta-galactoside alpha-2,3-sialyltransferase 5): ExTRI2; PMID 25643708
- TBC1D2B (TBC1 domain family member 2B): ExTRI2; PMID 31719531
- TEAD1 (TEA domain transcription factor 1): ExTRI2; PMID 18558506
- THY1 (Thy-1 cell surface antigen): ExTRI2; PMID 28383782
- TIMP4 (TIMP metallopeptidase inhibitor 4): ExTRI2; PMID 28028835
- TWIST1 (twist family bHLH transcription factor 1): ExTRI2; PMID 28857253, 27150059, 32391090
- WNT5A (Wnt family member 5A): ExTRI2; PMID 30829316
- WWC3 (WWC family member 3): ExTRI2; PMID 32916598
- YAP1 (Yes1 associated transcriptional regulator): ExTRI2; PMID 30405784, 36198275
- ZFAS1 (ZNFX1 antisense RNA 1): ExTRI2; PMID 37488751
